A human gene variant entry

Variations:
- mutations; OmimVar: 603499

Networks:
- TNF signaling (nt06516)

Diseases:
- Paget disease of bone (H00437)
- Familial expansile osteolysis (H02042)

The variant described above: TNFRSF11A gain-of-function mutation
KEGG variant 8792v2, Homo sapiens
Type: Gain of function
Gene: TNFRSF11A  tumor necrosis factor receptor superfamily member 11A isoform 1 precursor

References:
- Saito-Hakoda A et al. Familial Paget's disease of bone with ocular manifestations and a novel TNFRSF11A duplication variant (72dup27). J Bone Miner Metab 41:193-202 (2023) doi:10.1007/s00774-022-01392-w
- Hughes AE et al. Mutations in TNFRSF11A, affecting the signal peptide of RANK, cause familial expansile osteolysis. Nat Genet 24:45-8 (2000) doi:10.1038/71667
